# HOXA10 (homeobox A10)

Organism: Homo sapiens
Source: CollecTRI
Content: signed transcription factor to target gene interactions collected from curated and text-mined resources

Activated targets (13):
- IL15 (interleukin 15): GEREDB, TRRUST; PMID 20478621
- MYLK (myosin light chain kinase): ExTRI, SIGNOR; PMID 15886193
- CDH1 (cadherin 1): ExTRI, GEREDB; PMID 16424022, 23899551
- TP53 (tumor protein p53): ExTRI, GEREDB, TRRUST; PMID 15044858, 21993662
- CDX4 (caudal type homeobox 4): ExTRI, GOA; PMID 21471217
- FGF2 (fibroblast growth factor 2): ExTRI, NTNU curated; PMID 24089521
- DUSP4 (dual specificity phosphatase 4): ExTRI, NTNU curated; PMID 17430893, 19022774
- CDKN1A (cyclin dependent kinase inhibitor 1A): ExTRI, NTNU curated; PMID 11040212
- CDK1 (cyclin dependent kinase 1): GEREDB; PMID 18456676
- ITGB3 (integrin subunit beta 3): GEREDB, TRRUST; PMID 11875117, 17350963, 17439948
- CCNB2 (cyclin B2): GEREDB; PMID 18456676
- BHLHE22 (basic helix-loop-helix family member e22): TRRUST; PMID 17350963
- ID2 (inhibitor of DNA binding 2): GEREDB, TRRUST; PMID 20565746

Repressed targets (10):
- CDKN1C (cyclin dependent kinase inhibitor 1C): TRRUST; PMID 15749785
- CYBB (cytochrome b-245 beta chain): ExTRI, NTNU curated; PMID 10766757, 15496449, 15681849, 16210632, 17439948
- EMX2 (empty spiracles homeobox 2): ExTRI, GEREDB, SIGNOR, TRRUST; PMID 12482956, 15126568, 15494461, 17350963, 21757506
- IL11 (interleukin 11): GEREDB, TRRUST; PMID 20478621
- KLF9 (KLF transcription factor 9): ExTRI, TRRUST; PMID 20463357
- MEF2C (myocyte enhancer factor 2C): SIGNOR; PMID 21261500
- NCF2 (neutrophil cytosolic factor 2): ExTRI, NTNU curated; PMID 16210632, 17439948
- PHGDH (phosphoglycerate dehydrogenase): ExTRI, GEREDB, SIGNOR, TRRUST; PMID 19778996
- PRL (prolactin): GEREDB; PMID 20478621
- SNAI1 (snail family transcriptional repressor 1): TRRUST; PMID 16424022

Targets with no sign in the literature, counted as activated by default (27):
- ARIH2 (ariadne RBR E3 ubiquitin protein ligase 2): ExTRI; PMID 21454682
- CAPN5 (calpain 5): GEREDB; PMID 18829447
- CBX2 (chromobox 2): ExTRI; PMID 20565746
- CISH (cytokine inducible SH2 containing protein): ExTRI; PMID 21454682
- EDNRA (endothelin receptor type A): ExTRI, GEREDB; PMID 20371740
- EPCAM (epithelial cell adhesion molecule): ExTRI; PMID 16424022
- ESR1 (estrogen receptor 1): ExTRI; PMID 15044858
- FKBP4 (FKBP prolyl isomerase 4): ExTRI; PMID 15528267
- GHRHR (growth hormone releasing hormone receptor): ExTRI; PMID 24037888
- GLB1 (galactosidase beta 1): ExTRI; PMID 1329341
- HOXA10 (homeobox A10): ExTRI, HTRI; PMID 11746833, 11747087, 15236964, 16424022, 16580301, 18653720, 21471217
- HOXA9 (homeobox A9): ExTRI; PMID 15681849
- HOXB4 (homeobox B4): ExTRI; PMID 25082879
- IBSP (integrin binding sialoprotein): ExTRI; PMID 17325044
- IGFBP1 (insulin like growth factor binding protein 1): ExTRI, GEREDB, SIGNOR, TRRUST; PMID 12493691, 15200677, 17350963, 20478621
- KAT2B (lysine acetyltransferase 2B): ExTRI; PMID 19084499
- LYL1 (LYL1 basic helix-loop-helix family member): TRRUST; PMID 19608273
- MYCN (MYCN proto-oncogene, bHLH transcription factor): SIGNOR, TRRUST; PMID 21261500
- PRDM16 (PR/SET domain 16): ExTRI; PMID 25082879
- PTGER3 (prostaglandin E receptor 3): GEREDB; PMID 10379898
- PTGER4 (prostaglandin E receptor 4): GEREDB; PMID 10379898
- SETBP1 (SET binding protein 1): ExTRI; PMID 22566606
- SP7 (Sp7 transcription factor): ExTRI; PMID 21597276
- SPAST (spastin): ExTRI; PMID 21757506
- STXBP1 (syntaxin binding protein 1): ExTRI; PMID 17439948
- TGFBR2 (transforming growth factor beta receptor 2): ExTRI; PMID 21087928
- WT1 (WT1 transcription factor): TRRUST; PMID 19017365
